Text mining of the figure suggests these Homo sapiens genes: SOSTDC1, ELK4, REM2, MAPK11, MED9, CP, SP1, TSPAN13, PHOX2A

Caption: Functionally related pathways of aberrantly methylated and differentially expressed genes in immortalized MEFs. Merging Networks were generated by Ingenuity Pathway Analysis® (IPA®: v 9.0), using the gene lists in and Supplementary Table S2 (ac versus bc). The convergence of genes involved in the MEK–ERK pathway, one of the most frequently disrupted pathways in human cancer (), is highly notable. Red and green nodes represent up-regulated and down-regulated genes, respectively. Yellow nodes are indicative of hypermethylated targets and white nodes show molecules that are not included in the datasets but interact with other components of the networks. Canonical pathways (CP: Molecular Mechanisms of Cancer) are outlined in blue.
Paper: Mammalian cells acquire epigenetic hallmarks of human cancer during immortalization. Stella Tommasi, et al. Nucleic Acids Res. 2013 Jan;41(1):182-195. PMC3592471, Figure 8
Pathway figure: Functionally related pathways of aberrantly methylated and differentially expressed genes in immortalized MEFs
